Pathway: CMP-3-deoxy-D-manno-octulosonate biosynthesis
Organism: Polynucleobacter necessarius subsp. necessarius (strain STIR1)

Class: Nucleotide-sugar biosynthesis

Sub-pathway: CMP-3-deoxy-D-manno-octulosonate from 3-deoxy-D-manno-octulosonate and CTP
Step 1 of 1: 3-deoxy-manno-octulosonate cytidylyltransferase, gene kdsB (Pnec_0310), UniProt B1XTC6, EC 2.7.7.38
  3-deoxy-alpha-D-manno-oct-2-ulosonate + CTP = CMP-3-deoxy-beta-D-manno-octulosonate + diphosphate [RHEA:23448]
  Location: Cytoplasm
  Evidence for the pathway: by sequence model
